Kinetic measurements of one enzymatic reaction
Homo sapiens: With NAD(+) or NADP(+) as acceptor (EC 1.1.1), CBR4 (Q8N4T8). Source: Human carbonyl reductase 4 is a mitochondrial NADPH-dependent quinone reductase (PMID 19000905).
  - forward direction; tissue liver; recombinant; pH 7.4, 25 °C; kcat 0.2067 s^-1, Km(1,4-Benzoquinone) 1.9e-06 M, kcat/Km(1,4-Benzoquinone) 1.083e+05 M^-1 s^-1, concentration(NADPH) 0.0001 M
Kluyveromyces marxianus: NAD(P)H dehydrogenase (quinone) (EC 1.6.5.2), QOR (Q8NJJ9). Source: Molecular cloning and characterization of an NADPH quinone oxidoreductase from Kluyveromyces marxianus (PMID 14536026).
  - forward direction; rate law Michaelis-Menten; recombinant; pH 6.5, 25 °C; kcat 1.583e+04 s^-1, Km(1,4-Benzoquinone) 0.0018 M, kcat/Km(1,4-Benzoquinone) 8.8e+06 M^-1 s^-1, concentration(NADPH) 0.0002 M
Pseudomonas sp.: p-benzoquinone reductase (NADPH) (EC 1.6.5.6), pnpB (C1I202). Source: Identification and characterization of catabolic para-nitrophenol 4-monooxygenase and para-benzoquinone reductase from Pseudomonas sp. strain WBC-3 (PMID 19218392).
  - forward direction; cofactor Riboflavin-5-phosphate; rate law Michaelis-Menten; recombinant; pH 7.2, 30 °C; Km(NADPH) 0.0001816 ± 4.35e-05 M, concentration(Riboflavin-5-phosphate) 4e-05 M, concentration(NADPH) 9e-05 to 0.00072 M, concentration(1,4-Benzoquinone) 4e-05 M
  - forward direction; cofactor Riboflavin-5-phosphate; rate law Michaelis-Menten; recombinant; pH 7.2, 30 °C; concentration(1,4-Benzoquinone) 3e-06 to 2.8e-05 M, concentration(Riboflavin-5-phosphate) 4e-05 M, concentration(NADPH) 0.0001 M, Km(1,4-Benzoquinone) 6.7e-06 ± 2.8e-06 M
Rattus norvegicus: 3alpha-hydroxysteroid dehydrogenase (B-specific) (EC 1.1.1.50). Source: Purification and properties of a 3 alpha-hydroxysteroid dehydrogenase of rat liver cytosol and its inhibition by anti-inflammatory drugs (PMID 6435601).
  - forward direction; tissue liver; concentration(1,4-Benzoquinone) 4e-05 M, concentration(NADPH) 0.00018 M, specific enz. activity 1.983e-05 mol s^-1 g^-1
Rattus norvegicus: thioredoxin-disulfide reductase (EC 1.8.1.9), Txnrd1 (O89049). Source: Interactions of quinones with thioredoxin reductase: a challenge to the antioxidant role of the mammalian selenoprotein (PMID 14604985).
  - forward direction; rate law Ping Pong; recombinant; pH 7, 25 °C; kcat/Km(1,4-Benzoquinone) 3.9e+05 ± 1e+05 M^-1 s^-1, kcat 4.8 ± 0.5 s^-1, concentration(1,4-Benzoquinone) 0 to 5e-05 M

Reaction: H+ + NADPH + 1,4-Benzoquinone <-> NADP+ + Hydroquinone (SABIO-RK)
Pathways: Aminobenzoate degradation; Microbial metabolism in diverse environments
KEGG Reaction: R05244
MetaNetX Reaction: MNXR109419
Rhea Reaction: 23488
MetaCyc Reaction: 1.6.5.6-RXN